TPM1 (tropomyosin 1 (alpha))
Signalling relations curated in SPIKE. Organism: Homo sapiens.

Member of: Tropomyosins (family)
Upstream: MIR21 inhibits (-) TPM1. Western blot [Zhu 2007, PMID 17363372]
Upstream: DAPK1 activates (+) TPM1 by phosphorylation [Houle 2007, PMID 17895359]
Downstream: TPM1 activates (+) stress fibers by indirect [Houle 2007, PMID 17895359]
Interacts with: MPRIP [PMID 14743216]; RIPK3 (Y2H) [PMID 14743216, 17145710]; GRB2 (Y2H) [PMID 17145710]; ACTB (IP) [PMID 16189514]